Organism: Mus musculus
Source: TRRUST v2
Content: regulatory links found by sentence-based text mining and checked by hand

Repressed targets (1):
- Myog (myogenin): PMID 17075071

Transcription factor: Dach2 (dachshund family transcription factor 2)
